# CYTOCHROME_P450_CYP705A

Organism: Arabidopsis thaliana
Source: PlantGSEA

Cytochrome P450 ,CYP705A

Genes (23):
CYP705A4, CYP705A18, CYP705A19, CYP705A9, CYP705A1, CYP705A8, CYP705A5, CYP705A32, CYP705A22, CYP705A25, CYP705A6, CYP705A15, CYP705A20, CYP705A3, CYP705A27, CYP705A21, CYP705A33, CYP705A24, CYP705A30, CYP705A13, CYP705A23, CYP705A12, CYP705A2

Collection: other
